Automatic matches of the figure's words to Homo sapiens gene names (unchecked): ITLN1, RAD51, MCM8

Caption: A. Revised model for the RecBCD recombination pathway. (i) The RecBCD enzyme recognises and binds to a DNA double-strand end. (ii) RecBCD generates a substrate with a 3’ end adjacent to a Chi site (shown as an arrow pointing in the direction of recombination stimulation) and a 5’ overhang. Continued unwinding by the RecBCD enzyme coupled to RecA loading onto the strand ending 3’ close to Chi allows the invasion of a target duplex and the formation of a D-loop. (iii) RuvAB binds to the Holliday junction end of the D-loop and migrates the Holliday junction away from the DSB end enlarging the D-loop. When a preferred recognition site for RuvC is encountered, the Holliday junction is resolved by cleavage and ligation. (iv) The RecG protein binds to the replication fork with a 5’ extended strand generated from the other end of the D-loop and unwinds the 5’ end while reannealing the parental DNA strands. (v) The action of RecG hands off the junction to PriA that binds in the correct manner to initiate the loading of DnaB. (vi) DnaB is loaded onto the lagging-strand template. (vii) DNA replication proceeds in the correct direction to restore the DNA lost in the region of the DSB. B. Hand-off between RecG and PriA ensures the correct loading of DnaB. The region between the dotted vertical lines is enlarged to show the binding of PriA. (i) RecG binds to a replication fork with an extended 5’ strand and unwinds this end while re-winding the parental template strands. (ii) This unwound fork is now in the right conformation to be bound by PriA in the orientation to load DnaB correctly onto the lagging-strand template. (iii) The hand-off reaction from PriA to PriB, to DnaT to DnaC to DnaB ensures that the replisome is reassembled. (iv) The replisome is loaded correctly to ensure the restoration of the DNA lost during the resection of the break. The box shows the domains of PriA as determined by X-ray crystallography []. The N terminus of the protein encodes the 3’ end-binding domain (3’BD–red). This is followed by a winged-helix domain proposed to interact with the parental DNA duplex (WH–orange). This is followed by two helicase lobes (HL1 –blue and HL2 –green). This is followed by a cysteine-rich region proposed to act as a wedge during helicase action (CRR–purple). Finally the protein is completed by a C-terminal domain that loops back round to the 3’BD (CTD–yellow). The priA300 mutation is predicted to lie in the HL1 domain. C. Action of PriA in the absence of RecG. The region between the dotted vertical lines is enlarged to show the binding of PriA. (i) A replication fork substrate with an extended 5’ new end is available to bind PriA but is not specifically remodelled for this hand-off in the absence of RecG. (ii) and (v) Because the 3’ end is readily available, PriA remodels the fork to ensure that the 3’ end is bound by the 3’BD and the parental duplex is bound by the WH domain. In structure (ii), the PriA helicase domains (HL1 and HL2) bind correctly to the lagging-strand template and in structure (v) the helicase domains bind incorrectly to the new lagging-strand. The PriA(K230R) helicase (present in the priA300 mutant) retains only the ability to bind correctly. (iii) and (vi) DnaB is loaded via the hand-off mechanism from PriA to PriB to DnaT to DnaC to DnaB. In (iii) DnaB is loaded correctly to the lagging-strand template and in (vi) DnaB is loaded incorrectly to the new lagging-strand. (iv) and (vii) A replication fork is reassembled. In (iv) the replication fork is assembled in the correct orientation to restore the DNA lost in the early stages of recombination at the site of the DSB. In (vii) the replication fork is assembled in the incorrect orientation and replicates the DNA flanking the DSB site. The direction of translocation of DnaB is indicated by a tan arrow. D. Action of PriA in the absence of RecG and RuvAB. The region between the dotted lines is enlarged to show the binding of PriA. (i) A replication fork with an extended 5’ “new” end is available for binding by PriA. However, the Holliday junction associated with the fork is not resolved by RuvABC and the fork itself is not remodelled by RecG. (ii) PriA has difficulty to remodel the fork to allow binding in the 3’ end-binding mode because the presence of the Holliday junction interferes with the required movement of the arms of the fork. This results in a significant proportion of molecules being bound by PriA in its helicase mode where it unwinds the parental duplex arms. (iii) This causes over-winding of the parental arms of the fork and under-winding of the D-loop, resulting in its dissociation. The direction of translocation of PriA is indicated by a black arrow.
Paper: RecG Directs DNA Synthesis during Double-Strand Break Repair. Benura Azeroglu, et al. PLoS Genet. 2016 Feb;12(2):e1005799. PMC4752480, F5
Pathway figure: RecG Directs DNA Synthesis during Double-Strand Break Repair
